Pathway enrichment map [] of first degree partners of targets of functional miRNAs predicted in Figure
Detecting microRNAs of high influence on protein functional interaction networks: a prostate cancer case study. Mohammed Alshalalfa, et al. BMC Syst Biol. 2012;6:112-112. PMC3490713, F6

Pathway enrichment map [] of first degree partners of targets of functional miRNAs predicted in Figure. A. Nodes represent significant enriched pathways, links indicate the gene overlap between pathways. Node size represents the pathway enrichment significance, the larger the node, the more significant the enrichment pathway is. Results revealed that the targets of miRNAs and their partners are highly associated with focal adhesion and path-ways in cancer.
